Circulating PTGS2, JAG1, GUCY2C and PGF mRNA in Peripheral Blood and Serum as Potential Biomarkers for Patients with Metastatic Colon Cancer
Circulating PTGS2, JAG1, GUCY2C and PGF mRNA in Peripheral Blood and Serum as Potential Biomarkers for Patients with Metastatic Colon Cancer. Cristina Jimenez-Luna, et al. J Clin Med. 2021 Jun;10(11):2248. PMC8196898, F5

Schematic illustration summarizing the role of JAG1, PTGS2, GUCY2C and PLGF in tumor angiogenesis. PLGF (also termed PGF) may promote angiogenesis in vascular endothelial cells by binding to the VEGF receptor (VEGFR1), thereby increasing the availability of VEGF A for activation of VEGFR2, which exhibits higher kinase activity to induce angiogenesis-promoting signaling and other processes that favor tumor growth. The Notch pathway is activated through the binding of JAG1, among other ligands, to the receptor on the tumor cell surface, releasing the intracellular domain from the membrane that translocates to the nucleus, where it forms a complex to induce the transcription of several target genes that favor sustained angiogenesis. Transcription of PTGS2 (also termed COX2) mediates the production of prostaglandin E2 (PGE2) by tumor cells, which may act in a paracrine way by binding to prostaglandin receptors (EP1, EP2, EP3 or EP4) on the endothelial cell and inducing proliferation and angiogenesis, or in an autocrine way to further support angiogenesis and tumor promotion. In colon cancer, the tumor-suppressor gene GUCY2C (also referred to as GC-C) is upregulated but maintained in a hypoactivated state due to a lack of ligands, resulting in impaired signaling and leading to loss of genomic integrity, apoptosis inhibition and angiogenesis.

Text mining of the figure suggests these Homo sapiens genes: MT-CO2, DLL4, JAG1, MAML1, NOTCH1, HEY1, IRF6, BCL2, MMP9, STH, COMP
